Organism: Homo sapiens

Regulation collected from pathway and interaction resources:
hsa-miR-30b-5p targets the mRNA of [this gene product] [miRTarBase; PMID 33390177]

Intercellular roles and location: ecm, extracellular, intracellular, plasma membrane, secreted

Target: MINPP1
Identifier: Q9UNW1
Protein name: Multiple inositol polyphosphate phosphatase 1